MNXR206675: reaction in the MetaNetX namespace

Reaction: 5-oxo-12(R)-hydroxy-eicosa-2E,8E,10E,14Z-tetraenoyl-CoA (MNXM1560396) + H2O2 (MNXM732620) = 5-oxo-12(R)-hydroxy-eicosa-8E,10E,14Z-trienoyl-CoA (MNXM1560397) + O2 (MNXM735438)
Mass and charge balanced.
Compounds:
- 5-oxo-12(R)-hydroxy-eicosa-2E,8E,10E,14Z-tetraenoyl-CoA (MNXM1560396; vmhM:CE5347), C41H60N7O19P3S, charge -4, SMILES CCCC[C@H](O)/C=C/CC/C=C/C=C/CCC(=O)C/C=C/C(=O)SCCN=C([O-])CCN=C([O-])[C@@H](O)C(C)(C)COP(=O)(O)OP(=O)(O)OC[C@@H]1O[C@H](N2C=NC3=C(N)N=CN=C32)[C@@H](O)[C@H]1OP(=O)([O-])[O-]
- H2O2 (MNXM732620; chebi:16240), H2O2, charge 0, SMILES [H]OO[H]
- 5-oxo-12(R)-hydroxy-eicosa-8E,10E,14Z-trienoyl-CoA (MNXM1560397; vmhM:CE5348), C41H62N7O19P3S, charge -4, SMILES CCCCC/C=C/C[C@H](O)/C=C/C=C/CCC(=O)CCCC(=O)SCCN=C([O-])CCN=C([O-])[C@@H](O)C(C)(C)COP(=O)(O)OP(=O)(O)OC[C@@H]1O[C@H](N2C=NC3=C(N)N=CN=C32)[C@@H](O)[C@H]1OP(=O)([O-])[O-]
- O2 (MNXM735438; chebi:15379), O2, charge 0, SMILES O=O

The same reaction in each source database:
- VMH RE3334M: O2 + 5-oxo-12(R)-hydroxy-eicosa-8E,10E,14Z-trienoyl-CoA => Hydrogen peroxide + 5-oxo-12(R)-hydroxy-eicosa-2E,8E,10E,14Z-tetraenoyl-CoA
- VMH RE3334X: O2 + 5-oxo-12(R)-hydroxy-eicosa-8E,10E,14Z-trienoyl-CoA => Hydrogen peroxide + 5-oxo-12(R)-hydroxy-eicosa-2E,8E,10E,14Z-tetraenoyl-CoA
